Regulon: FabR regulon
Species: Psychromonas ingrahamii 37
Database: RegPrecise 3
Biological process: Fatty acid biosynthesis
Effector: Unsaturated acyl-ACP; Unsaturated acyl-CoA
Regulator family: TetR
Regulator locus tag: Ping_1493
Regulog: FabR - Psychromonadaceae/Aeromonadales
Regulator type: Transcription factor
Regulation mode: repressor
Size: 2 genes in 2 operons
Method: comparative genomics reconstruction; positions are relative to the first gene's start codon

Regulated operons:
Operon fabR
  Site: AGCGTACAGATGTACACC at -179 (score 5.4)
  fabR (Ping_1493): Unsaturated fatty acid biosythesis repressor FabR, TetR family
Operon OLE1
  Site: GGTGTACATCTGTACGCT at -56 (score 5.4)
  OLE1 (Ping_1494): Fatty acid desaturase (EC 1.14.19.1)
